Organism: Wigglesworthia glossinidia brevipalpis

Sub-pathway: AMP from IMP
Step 1 of 2: Adenylosuccinate synthetase, gene purA (WIGBR1790), UniProt Q8D322, EC 6.3.4.4
  IMP + L-aspartate + GTP = N(6)-(1,2-dicarboxyethyl)-AMP + GDP + phosphate + 2 H(+) [RHEA:15753]
  Cofactors: Mg(2+)
  Location: Cytoplasm
  Evidence for the pathway: by sequence model

Pathway: AMP biosynthesis via de novo pathway (purine metabolism) in Wigglesworthia glossinidia brevipalpis.
